# Glycine receptor complex, GLRA1-GLRB
Organism: Homo sapiens
Complex Portal accession: CPX-7841
Assembly: Heteropentamer

Ligand-gated chloride channel, the activation of which results in a chloride ion flow across the membrane regulated by the chloride ion equilibrium potential. This induces membrane hyperpolarization which, in turn, inhibits neuronal activity. Adult glycine receptors are mainly of the heteromeric GLRA1-GLRB type.

Gene Ontology: glycinergic synapse (GO:0098690); glycine-gated chloride channel complex (GO:0016935); extracellularly glycine-gated chloride channel activity (GO:0016934); glycine binding (GO:0016594); chloride transmembrane transport (GO:1902476)

Components:
- GLRA1 (Glycine receptor subunit alpha-1, UniProt P23415), 4 copies
- GLRB (Glycine receptor subunit beta, UniProt P48167), 1 copy

Ligands: Glycine (CHEBI:15428)
Rhea reactions: RHEA:29823
Reactome: R-HSA-9676814
ChEMBL targets: CHEMBL2363052
Evidence: physical interaction evidence used in manual assertion (ECO:0000353); intact:EBI-44434410
References: PMID 35526563, PMID 36016557